Pathway figure: Carbon-source preferences and use in cancer metabolism
Paper: Tumor Cells and Cancer-Associated Fibroblasts: An Updated Metabolic Perspective. Géraldine Gentric, et al. Cancers (Basel). 2021 Feb;13(3):399. PMC7865797, F1
Possible Homo sapiens genes, matched automatically to the figure's text: G6PD, PHGDH, LDHA, PC, SCD

Caption: Carbon-source preferences and use in cancer metabolism. Glucose carbons are oxidized to produce pyruvate trough glycolysis. Glucose carbons fuel the tricarboxylic acid (TCA) cycle and subsequent oxidative phosphorylation (OXPHOS) in mitochondria. Intermediates of glucose metabolism are diverted from glycolysis and used for biosynthetic purposes such as the pentose phosphate pathway, the serine pathway, and the one carbon metabolism–Folate–Methionine cycle and the transulfuration pathway. The TCA cycle can be fueled through anaplerotic reactions involving glutamine, alanine, aspartate, serine, palmitate (or other fatty acids, not represented) and lactate. Carbon sources are highlighted in bold, anti-oxidant in blue and enzymes in italic. αKG: alpha-ketoglutarate; ALT: Alanine aminotransferase; CoA: Coenzyme A; FAD: flavin adenine dinucleotide; G6PD: Glucose-6-phosphate dehydrogenase; HK: Hexokinase; LDHA: Lactate dehydrogenase A; NADPH: Nicotinamide adenine dinucleotide phosphate; OAO: Oxaloacetate; PC: Pyruvate Carboxylase; PDH: Pyruvate dehydrogenase; PHGDH: Phosphoglycerate dehydrogenase; SCD: stearoyl-CoA desaturase.
